# Zur regulon

Organism: Oceanicaulis alexandrii HTCC2633
Source: RegPrecise 3
Regulator type: Transcription factor
Regulation mode: repressor
Size: 1 genes in 1 operons
Method: comparative genomics reconstruction; positions are relative to the first gene's start codon

Regulated operons:
Operon omr
  Site: GTGACGTTATGACATTACGTAAC at -52 (score 5.7)
  omr (OA2633_05989): Predicted zinc-regulated TonB-dependent outer membrane transporter

Biological process: Zinc homeostasis
Effector: Zinc ion, (Zn2+)
Regulator family: FUR
Regulator locus tag: OA2633_05994
Regulog: Zur - Rhodobacterales
